Metabolism and Physiological Effects of Imidazolepropionic Acid (SMP0126521, PW128120)

Organism: Homo sapiens
Category: Metabolite Pathway / Metabolic

Summary
Imidazolepropionic acid, also known as deaminohistidine or 4-imidazolylpropionate (ImP), belongs to the class of organic compounds known as imidazolyl carboxylic acids and derivatives. These are organic compounds containing a carboxylic acid chain (of at least 2 carbon atoms) linked to an imidazole ring. ImP is a metabolite of histidine and it is formed from histidine via a urocanate intermediate in gut microbiota by the enzyme urocanate reductase (urdA). Histidine can be obtained from the diet from foods such as meat and dairy and other foods high in protein. ImP is a very strong basic compound (based on its pKa). ImP is a product of histidine metabolism which may involve oxidation or transamination. Imidazole propionate impairs insulin signaling at the level of insulin receptor substrate through the activation of p38γ MAPK, which promotes p62 phosphorylation and, subsequently, activation of mechanistic target of rapamycin complex 1 (mTORC1).

Proteins
Insulin (INS, P01308); Reductase

Genes in the diagram
urdA

Compounds and other labels in the diagram
Imidazolepropionic acid; Insulin; L-Histidine; Protein

References
PMID 30401435, PMID 33949789, PMID 26317986, PMID 34986597